Beta-ketoadipyl-CoA thiolase (paaJ, b1397, UniProt P0C7L2); also called 3-oxoadipyl-CoA thiolase

Organism: Escherichia coli K-12 MG1655
EC: 2.3.1.174, 2.3.1.223
General function: Involved in transferase activity, transferring acyl groups other than amino-acyl groups
Specific function: Catalyzes thiolytic cleavage of beta-ketoadipyl-CoA to succinyl-CoA and acetyl-CoA

Reactions
3-Oxo-5,6-dehydrosuberyl-CoA + Coenzyme A => Acetyl-CoA + 2,3-didehydroadipyl-CoA
3-Oxoadipyl-CoA + Coenzyme A => Acetyl-CoA + Succinyl-CoA
3-Oxo-5,6-dehydrosuberyl-CoA + Coenzyme A => 2,3-dehydroadipyl-CoA + Acetyl-CoA

Pathways
Benzoate degradation via hydroxylation (ec00362); Microbial metabolism in diverse environments (ec01120); Phenylalanine metabolism (ec00360)

Metabolites
2,3-dehydroadipyl-CoA; 3-Oxo-5,6-dehydrosuberyl-CoA; 3-Oxoadipyl-CoA; 5-Carboxy-2-pentenoyl-CoA; Acetyl-CoA; Coenzyme A; Succinyl-CoA

Gene Ontology
Function: catalytic activity; transferase activity; transferase activity, transferring acyl groups; transferase activity, transferring acyl groups other than amino-acyl groups
Process: catechol catabolic process; catechol metabolic process; cellular aromatic compound metabolic process; cellular metabolic process; metabolic process; phenol metabolic process; protocatechuate catabolic process

References
PMID 9097039, PMID 9278503, PMID 10766858, PMID 16738553, PMID 17259607